Source: MetaCyc pathway diagram

Processes:
1. vanillin + NAD+ + H2O => 2 H+ + NADH + vanillate
   catalysed by: DesV; BzaA; Vdh; LigV
2. vanillate + a tetrahydrofolate => protocatechuate + a 5-methyltetrahydrofolate
   catalysed by: LigM

The pathway described above is: vanillin and vanillate degradation I

Identifier: PWY-7097
